Reaction: (3S)-3,6-diaminohexanoate (MNXM1865) = (3S,5S)-3,5-diaminohexanoate (MNXM731622)
Mass and charge balanced.
Compounds:
- (3S)-3,6-diaminohexanoate (MNXM1865; chebi:57434), C6H15N2O2, charge 1, SMILES [NH3+]CCC[C@H]([NH3+])CC(=O)[O-]
- (3S,5S)-3,5-diaminohexanoate (MNXM731622; chebi:57436), C6H15N2O2, charge 1, SMILES C[C@H]([NH3+])C[C@H]([NH3+])CC(=O)[O-]

The same reaction in each source database:
- KEGG: (3S)-3,6-Diaminohexanoate <=> (3S,5S)-3,5-Diaminohexanoate
- MetaCyc: L-beta-lysine <=> (3S,5S)-3,5-diaminohexanoate
- Rhea: (3S)-3,6-diaminohexanoate = (3S,5S)-3,5-diaminohexanoate
- ModelSEED: L-beta-Lysine = (3S,5S)-3,5-diaminocaproate
- VMH: (3S)-3,6-Diaminohexanoate => (3S,5S)-3,5-Diaminocaproate

Names: (3S)-3,6-diaminohexanoate 5,6-aminomutase; BETA-LYSINE-56-AMINOMUTASE-RXN.c; L-beta-lysine 5,6-aminomutase; beta-lysine 5,6-aminomutase; beta-lysine mutase; lysine 5,6-aminomutase
EC numbers: 5.4.3.3 (lysine 5,6-aminomutase)
Source identifiers: KEGG R03275, MetaCyc BETA-LYSINE-56-AMINOMUTASE-RXN, Rhea 21736, ModelSEED rxn19233, VMH 36DAHXI
MetaNetX MNXR148086
